Pathway figure: Role of Heat shock protein-27 (HSP27) and clusterin (CLU) in cancer cell survival
Paper: Heat shock and other apoptosis-related proteins as therapeutic targets in prostate cancer. Costantine Albany, et al. Asian J Androl. 2014 May-Jun;16(3):359-363. PMC4023360, Figure 1
Possible Homo sapiens genes, matched automatically to the figure's text: IGF1, IGF1R, TNF, FAS, CLU, DAXX, BID, BAD, BAX, AR

Caption: Role of Heat shock protein-27 (HSP27) and clusterin (CLU) in cancer cell survival. CLU increases cell survival through mechanisms involving inhibition of ER stress, suppressing Bax activation with mitochondrial sequestration of cytochrome C, and transcriptional induction of survival genes. Custirsen (OGX-011) acts at each of these points by decreasing clusterin expression. HSP27 inhibits apoptosis by integrating different signaling pathways, including extrinsic and intrinsic apoptosis pathways, as well as growth factor pathways. It enhances androgen receptor signaling and insulin-like growth factor 1-induced Bad phosphorylation. HSP27 inhibits the extrinsic and the intrinsic apoptosis pathway. OGX-427 reduces HSP27 expression leading to appoptosis. APAF1: apoptotic protease-activating factor-1; ER: endoplasmic reticulum. With permission from Zielinski et al.
